conserved hypothetical protein (PA0446)

Organism: Pseudomonas aeruginosa PAO1
Location: Cytoplasmic
Specific function: catalytic activity

Gene Ontology
Function: catalytic activity